Relations of Homo sapiens NPIPB5 in Comparative Toxicogenomics Database, through Pathway Commons
Gene-to-gene relations here were derived automatically, often by joining two papers through a shared chemical. They need not mean that one gene acts on the other.

NPIPB5 has its expression controlled by INS [PMID 28628672].
NPIPB5 is affected by 3-isobutyl-1-methyl-7H-xanthine [PMID 28628672]; 4,4'-sulfonyldiphenol [PMID 28628672]; Delta(9)-tetrahydrocannabinol [PMID 29691375]; acrolein [PMID 32699268]; acrylamide [PMID 32763439]; alpha-pinene [PMID 32699268]; aristolochic acid A [PMID 33212167]; bisphenol A [PMID 28628672]; bisphenol F [PMID 28628672]; dexamethasone [PMID 28628672]; indometacin [PMID 28628672]; ozone [PMID 32699268]; silicon dioxide [PMID 25895662]; tunicamycin [PMID 29453283]; volatile organic compound [PMID 32699268].